Pathway: malonyl-CoA biosynthesis
Organism: Desulforamulus reducens (strain ATCC BAA-1160 / DSM 100696 / MI-1) (Desulfotomaculum reducens)

Class: Lipid metabolism

Sub-pathway: malonyl-CoA from acetyl-CoA
Step 1 of 1: Acetyl-coenzyme A carboxylase carboxyl transferase subunit beta, gene accD (Dred_2315), UniProt A4J6X2, EC 2.1.3.15
  N(6)-carboxybiotinyl-L-lysyl-[protein] + acetyl-CoA = N(6)-biotinyl-L-lysyl-[protein] + malonyl-CoA [RHEA:54728]
  Cofactors: Zn(2+)
  Location: Cytoplasm
  Evidence for the pathway: by sequence model
